Ligand: Ahsg
Organism: Mus musculus
Protein name: Alpha-2-HS-glycoprotein

Receptors in cell-cell communication lists:
1. Insr (Insulin receptor): listed by Baccin 2020, Cain 2020, CellTalkDB, ConnectomeDB2025, LIANA mouse consensus, Skelly 2018; inferred from the human pair; ecm ligand; curators' verdict: not expressed; PMID 23314177, 7906861
2. Tlr4 (Toll-like receptor 4): listed by ConnectomeDB2025; inferred from the human pair; PMID 22842477